# Aspartate aminotransferase, cytoplasmic

Organism: Arabidopsis thaliana

## Reactions catalysed
Oxalacetic acid + L-Glutamic acid <=> L-Aspartic acid + Oxoglutaric acid
L-Tyrosine + Oxoglutaric acid => 4-Hydroxyphenylpyruvic acid + L-Glutamic acid
L-Phenylalanine + Oxoglutaric acid <=> 2-Oxo-3-phenylpropanoic acid (Mixture oxo and keto) + L-Glutamic acid
Oxaloacetate +  L-Glutamate => Aspartate + 2-Oxoglutarate

## Subunits
Aspartate aminotransferase, cytoplasmic isozyme 1 (ASP2, UniProt P46645), EC 2.6.1.1. Important for the metabolism of amino acids and Krebs-cycle related organic acids. Involved in plant nitrogen metabolism of Asp and Asp-derived amino acids and in the synthesis of Asp/Asn for seed storage (PubMed:12068109). May be involved in the assessment of the pyridoxal phosphate levels in the cell
Aspartate aminotransferase, cytoplasmic isozyme 2 (ASP4, UniProt P46646), EC 2.6.1.1. Important for the metabolism of amino acids and Krebs-cycle related organic acids. In plants, it is involved in nitrogen metabolism and in aspects of carbon and energy metabolism.